Organism: Pseudomonas aeruginosa PAO1
Location: Cytoplasmic Membrane
General function: pyoverdine biosynthetic process

Protein: hypothetical protein (PA2403)